LIMK2
Type: protein
Organism: Homo sapiens
Identifier: P53671
Protein name: LIM domain kinase 2

Targets:
- LIMK2 up-regulates the activity of SRPK1 by phosphorylation. PMID 32859889
- LIMK2 up-regulates the quantity of TWIST1 by phosphorylation. PMID 30716360
- LIMK2 down-regulates the activity of CFL1 by phosphorylation at Ser3. PMID 11171090
- LIMK2 down-regulates the activity of NKX3-1 by phosphorylation at Ser185. PMID 34066036
- LIMK2 down-regulates the activity of PTEN by phosphorylation. PMID 32931887
- LIMK2 down-regulates the activity of SPOP by phosphorylation at Ser226, Ser59, Ser171. PMID 33311589